Automatic matches of the figure's words to Homo sapiens gene names (unchecked): SI, SNAP25, HERPUD1, ERVK-8, ERVK-10, ERVK-9, ERVK-21, ERVK-18, ERVK-25, ERVK-24, ERVK-19

Caption: Schematic representation of the original Griffith transformation experiment (design 1.1) in 1928 (A; see Ref. [21]) and its canonical interpretation (B). (A) Donor pneumococci of serotype S (I), corresponding to 50 cc of broth culture, which had been attenuated by incubation with anti-S antiserum (in the presence of chocolate broth) or killed by heat (60 °C, 2–3 h), were injected in parallel with a limited amount of viable R (II) acceptor pneumococci. From the few mice that had been killed after the injection, S (I) pneumococci were isolated and grown in culture to fully virulent S (I). (B) Donor pneumococci of the (S) serotype (a) release fragments of their genome (brown circles) into the incubation/culture medium due to (partial) lysis and loss of cellular integrity in the course of their attenuation by heat (b) and subsequent exposure to the acceptor pneumococci. (c) Subsequent researchers [22] subjected the partially lysed donor pneumococci to centrifugation, heat exposure, chloroform extraction and/or protease treatment, etc. (design 1.2–1.X). The released and (eventually partially) purified DNA fragments or plasmids/episomes, possibly intrinsically contained in the donor pneumococci, were then taken up by acceptor pneumococci of the rough serotype (pink DNA circles) (d) by molecular mechanisms (e), which were characterized in detail. Following recombination of relevant DNA fragments into the genome of the acceptor pneumococci (brown and pink DNA circles) and their replication (f), the genes putatively encoded by the DNA fragments become expressed (g), including those engaged in the synthesis pathway of the specific LPS of the smooth serotype (pink circles). Consequently, capsule materials of the smooth serotype are formed ((h); for a review, see Refs. [23,24,25]). This sequence of events ultimately leads to the conversion of rough to smooth pneumococci and explains the inheritance of a “minor” difference, such as non-virulence vs. virulence, in bacteria
Paper: The Transformation Experiment of Frederick Griffith I: Its Narrowing and Potential for the Creation of Novel Microorganisms. Günter A. Müller, et al. Bioengineering (Basel). 2025 Mar;12(3). PMC11939280, F3
Pathway figure: Original Griffith transformation experiment (design 1
